# Amine oxidase [flavin-containing] B (gene MAOB, UniProt P27338, HMDBP00161, locus Xp11.23); also called MAO-B, Monoamine oxidase type B

Organism: Homo sapiens
EC: 1.4.3.21, 1.4.3.4
Location: Cytoplasmic side; Mitochondrion outer membrane; Single-pass type IV membrane protein
General function: Involved in oxidoreductase activity
Specific function: Catalyzes the oxidative deamination of biogenic and xenobiotic amines and has important functions in the metabolism of neuroactive and vasoactive amines in the central nervous system and peripheral tissues. MAOB preferentially degrades benzylamine and phenylethylamine.
Domains: Amino_oxidase (PF01593)

## Reactions
RCH(2)NHR'+Water + Oxygen = RCHO+R'NH(2) + Hydrogen peroxide (experimental data)
reaction R02173 (experimental data)
reaction R02382 (experimental data)
reaction R02529 (experimental data)
reaction R02532 (experimental data)
reaction R02613 (experimental data)
reaction R02908 (experimental data)
reaction R02919 (experimental data)
reaction R04025 (experimental data)
reaction R04300 (experimental data)
reaction R04674 (experimental data)
reaction R04890 (experimental data)
reaction R04893 (experimental data)
reaction R04894 (experimental data)
reaction R04907 (experimental data)
reaction R04908 (experimental data)
reaction R08346 (experimental data)
reaction R08347 (experimental data)
reaction R08348 (experimental data)

## Pathways
Alcoholism (map05034); Amphetamine addiction (map05031); Arginine and proline metabolism (map00330); Citalopram Action Pathway (SMP00424); Citalopram Metabolism Pathway (SMP00627); Cocaine addiction (map05030); Dopaminergic synapse (map04728); Drug metabolism - cytochrome P450 (map00982); Glycine, serine and threonine metabolism (map00260); Histidine metabolism (map00340); Phenylalanine metabolism (map00360); Serotonergic synapse (map04726); Tryptophan metabolism (map00380); Tyrosine metabolism (map00350)

## Associated metabolites
FAD; 3-Methoxytyramine; Ibuprofen; Citalopram; Bupropion; Imipramine; Entacapone; Ammonia; Epinephrine; Dopamine (PMID 18652859, 20869994); Dimethylamine; Methylamine; Norepinephrine; Serotonin; Tryptamine; Tyramine; Normetanephrine; 1-Methylhistamine; Pyruvaldehyde; Indoleacetaldehyde; Oxygen; 1-Phenylethylamine; N-Acetylputrescine; Water; Aminoacetone; Hydrogen peroxide; 3,4-Dihydroxyphenylacetaldehyde; 3-Methoxy-4-hydroxyphenylglycolaldehyde; Metanephrine; 5-Hydroxyindoleacetaldehyde; 5-Hydroxykynurenamine; 4,6-Dihydroxyquinoline; Methylimidazole acetaldehyde; N4-Acetylaminobutanal; Homovanillin; Phenylacetaldehyde; 3,4-Dihydroxymandelaldehyde; Nicotine (PMID 21636610); Phentermine (PMID 10218558, 10231134, 10799660, 11673765, 11911838); Linezolid (PMID 15482171, 16779744); Furazolidone (PMID 12623758, 10543364, 2032659); Tranylcypromine (PMID 11752352, 9829163, 20655983, 16495723, 15351283, 15276688, 15049511, 14574774, 10548268, 10494892, 10027835, 8749840, 12504917); Phenelzine (PMID 11752352, 19201819, 18700056, 17912044, 9829163, 14574774, 7092487, 16370964, 17768678); Zonisamide (PMID 19948168, 14965331, 11755227, 8991786, 20502722, 7856330, 18782051); Amantadine (PMID 6891223); Selegiline (PMID 11752352, 1794016, 9673855, 12199263, 16034956, 6441926, 7995016, 11978145, 16641841, 17715422, 19300583, 17823646); Moclobemide (PMID 21200377); Isocarboxazid (PMID 4070383, 2248058); Rasagiline (PMID 19673610, 19499843, 12043833, 20624440, 20600573, 15573406, 20517484, 18035186, 11752352); Methamphetamine (PMID 15955613, 10799660); Pargyline (PMID 1794016, 9673855, 12199263, 16034956, 6441926, 7995016, 11978145, 16641841, 17715422, 19300583, 17823646, 19542488, 9564606, 477738); Nandrolone decanoate (PMID 18539264); 4-Hydroxyphenylacetaldehyde; Phenylethylamine; 3-Hydroxykynurenamine; Quinoline-4,8-diol; Citalopram aldehyde; N-Desmethylcitalopram; Didemethylcitalopram

## Gene Ontology
Biological process: response to corticosterone stimulus; xenobiotic metabolic process; response to lipopolysaccharide; response to ethanol; response to drug; negative regulation of serotonin secretion; positive regulation of dopamine metabolic process; response to aluminum ion; small molecule metabolic process; response to selenium ion; response to toxin
Cellular component: mitochondrial inner membrane; integral to membrane; mitochondrial outer membrane
Function: catalytic activity; oxidoreductase activity
Molecular function: electron carrier activity; primary amine oxidase activity; flavin adenine dinucleotide binding
Process: oxidation reduction; metabolic process

## References
PMID 14702039, PMID 15772651, PMID 2023912, PMID 3387449, PMID 8515265, PMID 1432104, PMID 11049757, PMID 8665924, PMID 8316221, PMID 11753429, PMID 12913124, PMID 15027868, PMID 15710600, PMID 16366596